SOX9 (SRY (sex determining region Y)-box 9)
Signalling relations curated in SPIKE. Organism: Homo sapiens.

- Member of: SOX (family)
- Upstream: WNT1 activates (+) SOX9 [Jayasena 2008, PMID 18495817]
- Upstream: PIAS1 activates (+) SOX9 by sumoylation [Hattori 2006, PMID 16554309]
- Downstream: SOX9 regulates (effect not stated) NKX3-2 by transcription regulation [Yamashita 2009, PMID 19306868]
- Downstream: SOX9 regulates (effect not stated) CEACAM1 by transcription regulation [Zalzali 2008, PMID 18794798]
- Downstream: SOX9 regulates (effect not stated) AMH by transcription regulation [De Santa Barbara 1998, PMID 9774680]
- Downstream: SOX9 regulates (effect not stated) MATN1 by transcription regulation [Rentsendorj 2005, PMID 15804237]
- Downstream: SOX9 regulates (effect not stated) HAPLN1 by transcription regulation [Kou 2004, PMID 15456769]
- Downstream: SOX9 regulates (effect not stated) COL9A1 by transcription regulation [Zhang 2003, PMID 12399468]
- Downstream: SOX9 regulates (effect not stated) CLDN7 by transcription regulation [Darido 2008, PMID 18519685]
- Downstream: SOX9 regulates (effect not stated) COMP by transcription regulation [Liu 2007, PMID 17485346]
- Interacts with: SNAI2 [PMID 16510505]; SPEN (IP) [PMID 16713569]; HSPA1A (IP) [PMID 11356186, 16713569]; PIAS1 [PMID 16554309]; SMAD3 [PMID 15623506]; NONO [PMID 1867740]; KAT5 [PMID 18390577]; CTNNB1 [PMID 15132997]; AR [PMID 17234760]; CALM1 [PMID 12810722]; CREBBP [PMID 12732631]; SOX8 [PMID 15056615]; NR5A1 [PMID 9774680]; MED12 [PMID 12136106]; TRAF2 (IP) [PMID 16713569]; MAF [PMID 12381733]